Reaction: di-trans,octa-cis-undecaprenyl diphosphate [side 1] + H(+) [side 2] + ADP [side 2] + phosphate [side 2] = di-trans,octa-cis-undecaprenyl diphosphate [side 2] + ATP [side 2] + H2O [side 2]
Mass and charge balanced. Transport between compartments.

The same reaction in each source database:
- ModelSEED: H2O [inside] + ATP [inside] + Bactoprenyl diphosphate [inside] = ADP [inside] + Phosphate [inside] + H+ [inside] + Bactoprenyl diphosphate [outside]

Names: 3.6.3.1-RXN.ce.maizeexp.UNDECAPRENYL-DIPHOSPHATE_UNDECAPRENYL-DIPHOSPHATE
EC numbers: 3.6.3.1 (Transferred entry: 7.6.2.1)
Source identifiers: ModelSEED rxn37991
MetaNetX MNXR182519
